Lpcat4 (MGI:MGI:2138993)
GO-CAM causal activity model. Organism: Mus musculus.

Annotated activities:
- Lpcat4 has lysophospholipid acyltransferase activity [PMID 18458083]
- Lpcat4 acts causally upstream of or within phospholipid metabolic process [PMID 18458083]
Other statements:
- Lpcat4 (located in endoplasmic reticulum) [PMID 18458083]